Organism: Vibrio vulnificus (strain CMCP6)

Sub-pathway: carbamoyl phosphate from L-arginine
Step 1 of 2: Arginine deiminase, gene arcA (VV1_1467), UniProt Q8DCF4, EC 3.5.3.6
  L-arginine + H2O = L-citrulline + NH4(+) [RHEA:19597]
  Location: Cytoplasm
  Evidence for the pathway: by sequence model

Pathway: L-arginine degradation via ADI pathway (amino-acid degradation) in Vibrio vulnificus (strain CMCP6).
